2,4-Dichlorotoluene degradation pathway (EAWAG Biocatalysis/Biodegradation Database)

2,4-Dichlorotoluene (2,4-DCT) is a halogenated aromatic hydrocarbon. In the chemical production industry it is found as an intermediate in the synthesis of agrochemicals (e.g., pesticides, herbicides) and pharmaceuticals. Toxicity data for compounds structurally similar to DCTs indicate that it likely exhibits moderate toxicity to aquatic organisms, and will have a moderate potential for bioaccumulation in the environment. 2,4-DCT is hydrophobic, meaning it may be subject to soil and sediment adsorption. 2,4-DCT is also volatile and has been characterized by the EPA as a hazardous air pollutant (HAP).
The aerobic pathway for biodegradation of 2,4-DCT is initiated by Ralstonia sp. strain PS12 (Pollman et al., 2002). Ring dioxygenation is followed by intradiol cleavage to form 3,5-dichloro-3-methylmuconate. Subsequent degradation involves two different methods for dechlorination. The methylmaleylacetate derivates listed here are the last known intermediates, and are assumed to enter more common intermediary metabolism, but their further metabolism is not well-characterized. Under anaerobic conditions, 2,4-DCT is subject to reductive dehalogenation (loss of chlorine), ultimately entering the anerobic toluene biodegradative pathway.

Reactions in order from the starting compound:
1. tetrachlorobenzene dioxygenase (EC 1.14.12.-): 2,4-Dichlorotoluene + NADH + H+ + O2 => 4,6-Dichloro-3-methyl-cis-1,2-dihydroxycyclohexa-3,5-diene + NAD+; rule bt0367: vic-unsubstituted Aromatic to vic-Dihydrodihydroxyaromatic; reference: Pollmann K, Kaschabek S, Wray V, Reineke W, Pieper DH. J Bacteriol (2002) 184(19): 5261-74.
2. cis-chlorobenzene dihydrodiol dehydrogenase (EC 1.3.1.-): 4,6-Dichloro-3-methyl-cis-1,2-dihydroxycyclohexa-3,5-diene + NAD+ => 4,6-Dichloro-3-methylcatechol + NADH + H+; rule bt0255: vic-Dihydrodihydroxyaromatic to vic-Dihydroxyaromatic; reference: Pollmann K, Kaschabek S, Wray V, Reineke W, Pieper DH. J Bacteriol (2002) 184(19): 5261-74.
3. 4,6-dichloro-3-methylcatechol 1,2-dioxygenase (EC 1.13.11.-): 4,6-Dichloro-3-methylcatechol + O2 => 3,5-Dichloro-3-methyl-cis,cis-muconate + 2H+; rule bt0254: vic-Dihydroxyaromatic to intradiol ring cleavage; reference: Pollmann K, Kaschabek S, Wray V, Reineke W, Pieper DH. J Bacteriol (2002) 184(19): 5261-74.
4. chloromuconate cycloisomerase (EC 5.5.1.7): 3,5-Dichloro-3-methyl-cis,cis-muconate => 2-Chloro-5-methyl-cis-dienelactone + Cl-; rule bt0206: 3-Halo-cis,cis-muconate derivative to cis-4-Carboxymethylenebut-2-en-4-olide derivative; reference: Pollmann K, Kaschabek S, Wray V, Reineke W, Pieper DH. J Bacteriol (2002) 184(19): 5261-74.
5. chloromuconate cycloisomerase (EC 5.5.1.7): 3,5-Dichloro-3-methyl-cis,cis-muconate + H+ => 3,5-Dichloro-2-methylmuconolactone; rule bt0098: cis,cis-Hexadienedioate to Muconolactone derivative; reference: Pollmann K, Kaschabek S, Wray V, Reineke W, Pieper DH. J Bacteriol (2002) 184(19): 5261-74.
6. dienelactone hydrolase (EC 3.1.1.45): 2-Chloro-5-methyl-cis-dienelactone + OH- + H+ => 2-Chloro-5-methylmaleylacetate + H+; rule bt0313: Dienelactone derivative to Maleylacetate derivative; reference: Pollmann K, Kaschabek S, Wray V, Reineke W, Pieper DH. J Bacteriol (2002) 184(19): 5261-74.
7. chloromuconate cycloisomerase (EC 5.5.1.7): 3,5-Dichloro-2-methylmuconolactone => 2-Chloro-3-methyl-cis/trans-dienelactone + Cl- + H+; reference: Pollmann K, Kaschabek S, Wray V, Reineke W, Pieper DH. J Bacteriol (2002) 184(19): 5261-74.
8. maleylacetate reductase (EC 1.3.1.32): 2-Chloro-5-methylmaleylacetate + NADH => 5-Methylmaleylacetate + NAD+ + Cl-; rule bt0029: organoHalide to RH; reference: Kaschabek SR, Reineke W. J Bacteriol (1995) 177(2): 320-5.
9. dienelactone hydrolase (EC 3.1.1.45): 2-Chloro-3-methyl-cis/trans-dienelactone + OH- => 3-Chloro-2-methylmaleylacetate; rule bt0313: Dienelactone derivative to Maleylacetate derivative; reference: Pollmann K, Kaschabek S, Wray V, Reineke W, Pieper DH. J Bacteriol (2002) 184(19): 5261-74.
10. maleylacetate reductase (EC 1.3.1.32): 5-Methylmaleylacetate + NAD(P)H + H+ => 2-Methyl-3-oxoadipate + NAD(P)+; rule bt0291: Alkene to Alkane; reference: Kaschabek SR, Reineke W. J Bacteriol (1995) 177(2): 320-5.

Text map:
                                              2,4-Dichlorotoluene
                                              Ralstonia sp. PS12
                                                       |
                                                       |
                                                       | tetrachlorobenzene
                                                       | dioxygenase
                                                       |
                                                       v
                                             4,6-Dichloro-3-methyl-
                                      cis-1,2-dihydroxycyclohexa-3,5-diene
                                                       |
                                                       |
                                                       | chlorobenzene dihydrodiol
                                                       | dehydrogenase
                                                       |
                                                       v
                                         4,6-Dichloro-3-methylcatechol
                                                       |
                                                       |
                                                       | chlorocatechol
                                                       | 1,2-dioxygenase
                                                       |
                                                       v
                                         3,5-Dichloro-3-methylmuconate
                                                       |
                                                       |
                                +----------------------+----------------------+
                                |                                             |
                                | chloromuconate                              | chloromuconate
                                | cycloisomerase                              | cycloisomerase
                                |                                             |
                                v                                             v
               2-Chloro-5-methyl-cis-dienelactone             3,5-Dichloro-2-methylmuconolactone
                                |                                             |
                                |                                             |
                                | dienelactone                                | chloromuconate
                                | hydrolase                                   | cycloisomerase
                                |                                             |
                                v                                             v
                 2-Chloro-5-methylmaleylacetate            2-Chloro-3-methyl-cis/trans-dienelactone
                                |                                             |
                                |                                             |
                                | maleylacetate                               | dienelactone
                                | reductase                                   | hydrolase
                                |                                             |
                                v                                             v
                      5-Methylmaleylacetate                     3-Chloro-2-methylmaleylacetate
                                |
                                |
                                | maleylacetate
                                | reductase
                                |
                                v
                      2-Methyl-3-oxoadipate